MNXR205000: reaction in the MetaNetX namespace

Reaction: 3beta-hydroxy-5-cholestenal + NADP(+) + H2O = NADPH + lithocholate
Not balanced or not checked.
Compounds:
- 3beta-hydroxy-5-cholestenal (MNXM1560308; vmhM:CE1298), C27H44O2, charge 0, SMILES CC(C=O)CCC[C@H](C)[C@@H]1CC[C@@H]2[C@H]3CC=C4C[C@H](O)CC[C@@]4(C)[C@@H]3CC[C@]21C
- NADP(+) (MNXM5; chebi:58349), C21H25N7O17P3, charge -3, SMILES NC(=O)C1=CC=C[N+]([C@@H]2O[C@H](COP(=O)([O-])OP(=O)([O-])OC[C@H]3O[C@@H](N4C=NC5=C4N=CN=C5N)[C@H](OP(=O)([O-])[O-])[C@@H]3O)[C@@H](O)[C@H]2O)=C1
- H2O (WATER; mnx:WATER), H2O, charge 0, SMILES [H]O[H]
- NADPH (MNXM738702; chebi:57783), C21H26N7O17P3, charge -4, SMILES NC(=O)C1=CN([C@@H]2O[C@H](COP(=O)([O-])OP(=O)([O-])OC[C@H]3O[C@@H](N4C=NC5=C4N=CN=C5N)[C@H](OP(=O)([O-])[O-])[C@@H]3O)[C@@H](O)[C@H]2O)C=CC1
- lithocholate (MNXM741060; chebi:29744), C24H39O3, charge -1, SMILES C[C@H](CCC(=O)[O-])[C@H]1CC[C@H]2[C@@H]3CC[C@@H]4C[C@H](O)CC[C@]4(C)[C@H]3CC[C@]12C

The same reaction in each source database:
- VMH HC02191c: Water + Nicotinamide adenine dinucleotide phosphate + 3beta-hydroxy-5-cholestenal => 2 h + Nicotinamide adenine dinucleotide phosphate - reduced + lithocholate
